Organism: Cyanophora paradoxa

Sub-pathway: geranylgeranyl diphosphate from farnesyl diphosphate and isopentenyl diphosphate
Step 1 of 1: Geranylgeranyl diphosphate synthase, gene crtE, UniProt P48368, EC 2.5.1.29
  isopentenyl diphosphate + (2E,6E)-farnesyl diphosphate = (2E,6E,10E)-geranylgeranyl diphosphate + diphosphate [RHEA:17653]
  Cofactors: Mg(2+)
  Location: Plastid, cyanelle
  Function: Catalyzes the condensation of farnesyl diphosphate (FPP) and isopentenyl diphosphate (IPP) to yield geranylgeranyl diphosphate (GGPP) needed for biosynthesis of carotenoids and diterpenes.

Pathway: geranylgeranyl diphosphate biosynthesis (isoprenoid biosynthesis) in Cyanophora paradoxa.
